Riboflavin biosynthesis in Polynucleobacter asymbioticus (strain DSM 18221 / CIP 109841 / QLW-P1DMWA-1) (Polynucleobacter necessarius subsp. asymbioticus)

Class: Cofactor biosynthesis

Sub-pathway: riboflavin from 2-hydroxy-3-oxobutyl phosphate and 5-amino-6-(D-ribitylamino)uracil
Step 1 of 2: 6,7-dimethyl-8-ribityllumazine synthase, gene ribH (Pnuc_0265), UniProt A4SVH2, EC 2.5.1.78
  (2S)-2-hydroxy-3-oxobutyl phosphate + 5-amino-6-(D-ribitylamino)uracil = 6,7-dimethyl-8-(1-D-ribityl)lumazine + phosphate + 2 H2O + H(+) [RHEA:26152]
  Function: Catalyzes the formation of 6,7-dimethyl-8-ribityllumazine by condensation of 5-amino-6-(D-ribitylamino)uracil with 3,4-dihydroxy-2-butanone 4-phosphate. This is the penultimate step in the biosynthesis of riboflavin.
  Evidence for the pathway: by sequence model
